One subsystem of Pseudomonas aeruginosa PA14 (BioModels MODEL2205090001), a genome-scale metabolic model of Pseudomonas aeruginosa UCBPP-PA14: 20 reactions and 27 genes.
The model assigns no subsystems; reactions are grouped by the KEGG pathway of their KEGG reaction, so a group may be only a fragment of its pathway.

1. 3-deoxy-D-arabino-heptulosonate 7-phosphate synthetase, EC 2.5.1.54
   D-Erythrose 4-phosphate + H2O + Phosphoenolpyruvate -> 2-Dehydro-3-deoxy-D-arabino-heptonate 7-phosphate + Phosphate  (cytosol)
   Genes: PA14_25980 or PA14_41920 or PA14_27330 or PA14_09460 or PA14_39945

2. 3-dehydroquinate synthase, EC 4.2.3.4
   2-Dehydro-3-deoxy-D-arabino-heptonate 7-phosphate -> 3-Dehydroquinate + Phosphate  (cytosol)
   Genes: PA14_66600

3. 3-dehydroquinate dehydratase, irreversible, EC 4.2.1.10
   3-Dehydroquinate -> 3-Dehydroshikimate + H2O  (cytosol)
   Genes: PA14_03030 or PA14_64090

4. Dehydroshikimate dehydratase, EC 4.2.1.118, 1.13.11.27
   3-Dehydroshikimate -> H2O + 3,4-Dihydroxybenzoate  (cytosol)
   Genes: PA14_03000

5. Shikimate dehydrogenase, EC 1.1.1.282, 1.1.1.25
   3-Dehydroshikimate + H+ + NADPH <-> NADP+ + Shikimate  (cytosol)
   Genes: PA14_00290 or PA14_03020

6. Shikimate kinase, EC 2.7.1.71
   ATP + Shikimate -> ADP + H+ + Shikimate 5-phosphate  (cytosol)
   Genes: PA14_66610

7. 3-phosphoshikimate 1-carboxyvinyltransferase, EC 2.5.1.19
   Phosphoenolpyruvate + Shikimate 5-phosphate <-> 5-O-(1-Carboxyvinyl)-3-phosphoshikimate + Phosphate  (cytosol)
   Genes: PA14_23310

8. Chorismate synthase, EC 4.2.3.5
   5-O-(1-Carboxyvinyl)-3-phosphoshikimate -> Chorismate + Phosphate  (cytosol)
   Genes: PA14_42760

9. Anthranilate synthase, EC 4.1.3.27
   Chorismate + L-Glutamine -> Anthranilate + L-Glutamate + H+ + Pyruvate  (cytosol)
   Genes: (PA14_51360 and PA14_51350) or (PA14_07940 and PA14_08340)

10. Anthranilate phosphoribosyltransferase, EC 2.4.2.18
   Anthranilate + 5-Phospho-alpha-D-ribose 1-diphosphate -> Diphosphate + N-(5-Phospho-D-ribosyl)anthranilate  (cytosol)
   Genes: PA14_08350

11. Phosphoribosylanthranilate isomerase (irreversible), EC 5.3.1.24
   N-(5-Phospho-D-ribosyl)anthranilate -> 1-(2-Carboxyphenylamino)-1-deoxy-D-ribulose 5-phosphate  (cytosol)
   Genes: PA14_23850

12. Indole-3-glycerol-phosphate synthase, EC 4.1.1.48
   1-(2-Carboxyphenylamino)-1-deoxy-D-ribulose 5-phosphate + H+ -> C'-(3-Indolyl)-glycerol 3-phosphate + CO2 + H2O  (cytosol)
   Genes: PA14_08360

13. Tryptophan synthase (indoleglycerol phosphate), EC 4.2.1.20
   C'-(3-Indolyl)-glycerol 3-phosphate + L-Serine -> Glyceraldehyde 3-phosphate + H2O + L-Tryptophan  (cytosol)
   Genes: PA14_00440 and PA14_00450

14. Tryptophan synthase (indoleglycerol phosphate), EC 4.2.1.20, 4.1.2.8
   C'-(3-Indolyl)-glycerol 3-phosphate -> Glyceraldehyde 3-phosphate + Indole  (cytosol)
   Genes: PA14_00440 and PA14_00450

15. Tryptophan synthase (indole), EC 4.2.1.20, 4.2.1.122
   Indole + L-Serine -> H2O + L-Tryptophan  (cytosol)
   Genes: PA14_00440 and PA14_00450

16. Phenylalanine transaminase, EC 2.6.1.9, 2.6.1.1, 2.6.1.5, 2.6.1.57
   2-Oxoglutarate + L-Phenylalanine <-> L-Glutamate + Phenylpyruvate  (cytosol)
   Genes: PA14_23500 or PA14_53010

17. Tyrosine transaminase, EC 2.6.1.1, 2.6.1.5, 2.6.1.57, 2.6.1.9
   2-Oxoglutarate + L-Tyrosine <-> 3-(4-Hydroxyphenyl)pyruvate + L-Glutamate  (cytosol)
   Genes: PA14_23500

18. Chorismate mutase, EC 5.4.99.5, 4.2.1.51
   Chorismate -> Prephenate  (cytosol)
   Genes: PA14_23280

19. Prephenate dehydrogenase, EC 1.3.1.12, 2.5.1.19
   NAD+ + Prephenate -> 3-(4-Hydroxyphenyl)pyruvate + CO2 + NADH  (cytosol)
   Genes: PA14_23310

20. Prephenate dehydratase, EC 4.2.1.91, 4.2.1.51, 5.4.99.5
   H+ + Prephenate -> CO2 + H2O + Phenylpyruvate  (cytosol)
   Genes: PA14_19140 or PA14_23280

Genes: PA14_08350, PA14_51360, PA14_51350, PA14_07940, PA14_08340, PA14_23280, PA14_42760, PA14_25980, PA14_41920, PA14_27330, PA14_09460, PA14_39945, PA14_66600, PA14_03030, PA14_64090, PA14_03000, PA14_08360, PA14_23500, PA14_53010, PA14_23310, PA14_19140, PA14_23850, PA14_00290, PA14_03020, PA14_66610, PA14_00440, PA14_00450

Subsystem: Phenylalanine, tyrosine and tryptophan biosynthesis